Pathway figure: Evidence for a Retroviral Insertion in TRPM1 as the Cause of Congenital Stationary Night Blindness and Leopard Complex Spotting in the Horse
Paper: Evidence for a Retroviral Insertion in TRPM1 as the Cause of Congenital Stationary Night Blindness and Leopard Complex Spotting in the Horse. Rebecca R. Bellone, et al. PLoS One. 2013;8(10):e78280. PMC3805535, F7

Caption: Night vision is controlled by ON visual pathway which comprises both retinal rod and ON-bipolar cells and involves the neurotransmitter glutamate, its receptor mGluR6, the G protein Gαo, TRPM1, and Ca2+. Photon absorption by the rod cell causes the rod cell to hyperpolarize (resulting in the “a” wave of the ERG) and decreases the concentration of glutamate being released by that cell. This leads to the opening of the calcium ion channel, TRPM1, and results in the depolarization of the ON bipolar cell (“b” wave on the ERG). In the absence of photon activation, low light conditions, the rod cell is depolarized leading to the release of glutamate and the closing of TRPM1. This results in the hyperpolarization of the ON-bipolar cell. In contrast, in LP/LP CSNB horses TRPM1 is unavailable to respond to changes in glutamate concentration and thus the ON-bipolar cells remain hyperpolarized in response to light. The b-wave is absent, so the ERG appears “negative” as it is only the a-wave (the rod cell response) that is detected.
